Organism: Homo sapiens
EC: 3.4.21.76
Specific function: Serine protease that degrades elastin, fibronectin, laminin, vitronectin, and collagen types I, III, and IV (in vitro) (PubMed:3198760, PubMed:2033050, PubMed:28240246). By cleaving and activating receptor F2RL1/PAR-2, enhances endothelial cell barrier function and thus vascular integrity during neutrophil transendothelial migration (PubMed:23202369). May play a role in neutrophil transendothelial migration, probably when associated with CD177 (PubMed:22266279).
Domains: Trypsin (PF00089)

Associated metabolites
Elastin

Gene Ontology
Biological process: positive regulation of GTPase activity; neutrophil degranulation; negative regulation of phagocytosis; phagocytosis; neutrophil extravasation; membrane protein ectodomain proteolysis; mature conventional dendritic cell differentiation; collagen catabolic process; cell-cell junction maintenance; antimicrobial humoral response; cytokine-mediated signaling pathway; positive regulation of cell proliferation; proteolysis; blood coagulation
Cellular component: plasma membrane raft; extracellular space; plasma membrane; extracellular vesicular exosome; extracellular region; cytosol; intracellular membrane-bounded organelle; azurophil granule lumen
Molecular function: enzyme binding; serine-type peptidase activity; serine-type endopeptidase activity; receptor binding

References
PMID 15489334, PMID 15057824, PMID 2501794, PMID 7897245, PMID 7539799, PMID 1518849, PMID 2404977, PMID 21269460, PMID 25944712, PMID 1681549, PMID 1400430, PMID 9924693, PMID 2001463, PMID 2258701, PMID 2377228, PMID 2033050, PMID 2121162, PMID 2285532, PMID 2679910, PMID 1688612, PMID 3198760, PMID 17244676, PMID 18462208, PMID 21193407, PMID 23202369, PMID 28240246, PMID 30692621, PMID 8757293

Protein: Myeloblastin (gene PRTN3, UniProt P24158, HMDBP13380); also called AGP7, C-ANCA antigen, Leukocyte proteinase 3, Neutrophil proteinase 4, P29, Wegener autoantigen, PR-3, PR3, NP-4